MNXR167721: reaction in the MetaNetX namespace

Reaction: a 1,3-diacyl-sn-glycerol (MNXM145554) + a 1-acyl-sn-glycerol (MNXM733606) = a triacyl-sn-glycerol (MNXM732993) + glycerol (MNXM89612)
Not balanced or not checked.

The same reaction in each source database:
- Rhea 39859: a 1,3-diacyl-sn-glycerol + a 1-acyl-sn-glycerol = a triacyl-sn-glycerol + glycerol
